Chondroitin-sulfate-GlcA2S (cpd26721) in ModelSEED biochemistry

formula C54H78N3O50R3S2, charge -4; SMILES *[NH2+][C@@H](CO[C@@H]1OC[C@@H](O[C@@H]2O[C@H](CO)[C@H](O)[C@H](O[C@@H]3O[C@H](CO)[C@H](O)[C@H](O[C@@H]4O[C@H](C(=O)[O-])[C@@H](O[C@@H]5O[C@H](CO)[C@H](O)[C@H](O[C@@H]6O[C@H](C(=O)[O-])[C@@H](O[C@@H]7O[C@H](CO)[C@H](O)[C@H](OC8O[C@H](C(=O)[O-])[C@@H](O*)[C@H](O)[C@H]8OS(=O)(=O)[O-])[C@H]7NC(C)=O)[C@H](O)[C@H]6OS(=O)(=O)[O-])[C@H]5NC(C)=O)[C@H](O)[C@H]4O)[C@H]3O)[C@H]2O)[C@H](O)[C@H]1O)C(*)=O

Synonyms: a 2-O-sulfo-beta-D-glucuronate in [chondroitin]; a [chondroitin-sulfate] containing 2-O-sulfo-beta-D-glucuronate

MetaCyc Chondroitin-sulfate-GlcA2S

Formed in:
- 3-phosphoadenylylsulfate + Chondroitin-D-glucuronates <=> Adenosine 3-5-bisphosphate + H+ + Chondroitin-sulfate-GlcA2S (rxn21947, EC 2.8.2.-)
- 3-phosphoadenylylsulfate + chondroitin-[core protein] <=> Adenosine 3-5-bisphosphate + H+ + Chondroitin-sulfate-GlcA2S (rxn57793)
Consumed in:
- H2O + Chondroitin-sulfate-GlcA2S <=> Sulfate + H+ + Chondroitin-D-glucuronates (rxn17885, EC 3.1.6.18)
- H2O + Chondroitin-sulfate-GlcA2S <=> Sulfate + H+ + chondroitin-[core protein] (rxn59061)